# C1x-C8x:*-*:C1x+C8y-C8x+C8y; C1x-C8x:*-*:C1x+N2x-C8x+N5x
KEGG reaction class RC02222 (atom-type changes at the reaction centre, the different atoms and the matched atoms)

Substrate-product pairs:
* Harmaline / Harmine

Reactions:
* Harmaline <=> Harmine (R08485)

Pathways:
* Indole alkaloid biosynthesis (rn00901)
